# 2-nitroimidazole nitrohydrolase
KEGG ortholog K20764
Symbol: nnhA
EC: 3.5.99.9

## Functional classification
- KEGG Orthology (KO) > Not Included in Pathway or Brite > Unclassified: metabolism > Enzymes with EC numbers
- Enzymes > 3. Hydrolases > 3.5  Acting on carbon-nitrogen bonds, other than peptide bonds > 3.5.99  In other compounds > 3.5.99.9  2-nitroimidazole nitrohydrolase

## References
- Qu Y and Spain JC. Catabolic pathway for 2-nitroimidazole involves a novel nitrohydrolase that also confers drug resistance. Environ Microbiol 13:1010-7 (2011) doi:10.1111/j.1462-2920.2010.02406.x
